# B4GALT7
Organism: Homo sapiens
Identifier: Q9UBV7
Protein name: Beta-1,4-galactosyltransferase 7

Regulation collected from pathway and interaction resources:
1. Binding partners, no direction known: RABGGTB [HuRI, IntAct; PMID 25416956, 32296183]

Intercellular roles and location: intracellular, transmembrane, transmembrane predicted